Automatic matches of the figure's words to Homo sapiens gene names (unchecked): ASPM, CENPA, ZNF70, TMPRSS3, SLC44A1, ANXA3

Caption: Top network identified by ingenuity pathway analysis. The top network is called “Cell Cycle, Cellular Assembly and Organization, DNA Replication, Recombination, and Repair”. Red represents the upregulation of genes, and green represents the downregulation of genes.
Paper: Screening and Functional Prediction of Key Candidate Genes in Hepatitis B Virus-Associated Hepatocellular Carcinoma. Xia Chen, et al. Biomed Res Int. 2020;2020:7653506. PMC7568806, F5
Pathway figure: Top network identified by ingenuity pathway analysis
